# KEGG_NATURAL_KILLER_CELL_MEDIATED_CYTOTOXICITY

Organism: Arabidopsis thaliana
Source: PlantGSEA

Natural killer cell mediated cytotoxicity

Natural killer (NK) cells are lymphocytes of the innate immune system that are involved in early defenses against both allogeneic (nonself) cells and autologous cells undergoing various forms of stress, such as infection with viruses, bacteria, or parasites or malignant transformation. Although NK cells do not express classical antigen receptors of the immunoglobulin gene family, such as the antibodies produced by B cells or the T cell receptor expressed by T cells, they are equipped with various receptors whose engagement allows them to discriminate between target and nontarget cells. Activating receptors bind ligands on the target cell surface and trigger NK cell activation and target cell lysis. However Inhibitory receptors recognize MHC class I molecules (HLA) and inhibit killing by NK cells by overruling the actions of the activating receptors. This inhibitory signal is lost when the target cells do not express MHC class I and perhaps also in cells infected with virus, which might inhibit MHC class I exprssion or alter its conformation. The mechanism of NK cell killing is the same as that used by the cytotoxic T cells generated in an adaptive immune response; cytotoxic granules are released onto the surface of the bound target cell, and the effector proteins they contain penetrate the cell membrane and induce programmed cell death.

Genes (18):
- AT3G18430 (Calcium-binding EF-hand family protein)
- ATMPK13 (Protein kinase superfamily protein)
- CBL1 (calcineurin B-like protein 1)
- CBL2 (calcineurin B-like protein 2)
- CBL8 (calcineurin B-like protein 8)
- CBL9 (calcineurin B-like protein 9)
- MEK1 (MAP kinase/ ERK kinase 1)
- MKK2 (MAP kinase kinase 2)
- MPK1 (mitogen-activated protein kinase 1)
- MPK10 (MAP kinase 10)
- MPK11 (MAP kinase 11)
- MPK12 (mitogen-activated protein kinase 12)
- MPK14 (mitogen-activated protein kinase 14)
- MPK2 (mitogen-activated protein kinase homolog 2)
- MPK3 (mitogen-activated protein kinase 3)
- MPK4 (MAP kinase 4)
- MPK5 (MAP kinase 5)
- MPK6 (MAP kinase 6)

Authors: Liming Lai and Xijin Ge
Collection: KEGG
